Organism: Homo sapiens
Cofactors: Magnesium
EC: 2.1.1.6

Function
Catalyzes the O-methylation, and thereby the inactivation, of catecholamine neurotransmitters and catechol hormones. Also shortens the biological half-lives of certain neuroactive drugs, like L-DOPA, alpha-methyl DOPA and isoproterenol.

Reactions catalysed
3,4-Dihydroxybenzeneacetic acid + Guaiacol => Homovanillic acid + Pyrocatechol
3,4-Dihydroxymandelic acid + Guaiacol => Vanillylmandelic acid + Pyrocatechol
3,4-Dihydroxyphenylglycol + Guaiacol => Vanylglycol + Pyrocatechol
Dopamine + Guaiacol => 3-Methoxytyramine + Pyrocatechol
Norepinephrine + Guaiacol => Normetanephrine + Pyrocatechol
Epinephrine + Guaiacol => Metanephrine + Pyrocatechol
Phenytoin catechol + S-Adenosylmethionine => Phenytoin methylcatechol + S-Adenosylhomocysteine
S-Adenosylmethionine + 2-Hydroxyestrone => 2-Methoxyestrone + S-Adenosylhomocysteine

Enzyme or complex: Catechol O-methyltransferase (COMT, UniProt P21964)